MNXR183762: reaction in the MetaNetX namespace

Reaction: 8-hydroxy-(+)-delta-cadinene + Flavin + H2O = (1S,8aR)-delta-cadinene + Reduced flavin + O2
Not balanced or not checked.
Compounds:
- 8-hydroxy-(+)-delta-cadinene (MNXM10444; metacycM:CPD-9523), C15H24O, charge 0, SMILES CC1=C[C@@H]2C(=C(C)CC[C@H]2C(C)C)C(O)C1
- Flavin (MNXM729101; seedM:cpd11630), C12H9N4O2*, charge 0, SMILES [*]N1C2=CC(C)=C(C)C=C2N=C2C(=O)NC(=O)N=C21
- H2O (WATER; mnx:WATER), H2O, charge 0, SMILES [H]O[H]
- (1S,8aR)-delta-cadinene (MNXM2744; chebi:15385), C15H24, charge 0, SMILES CC1=C[C@@H]2C(=C(C)CC[C@H]2C(C)C)CC1
- Reduced flavin (MNXM728242; seedM:cpd21035), C12H11N4O2*, charge 0, SMILES [*]N1C2=CC(C)=C(C)C=C2NC2C(=O)NC(=O)N=C21
- O2 (MNXM735438; chebi:15379), O2, charge 0, SMILES O=O

The same reaction in each source database:
- ModelSEED rxn40948: O2 + (+)-delta-Cadinene + Reduced flavin = H2O + H+ + Flavin + 8-hydroxy-(+)-delta-cadinene
